TFIIA complex

Organism: Homo sapiens

Subunits
Transcription initiation factor IIA subunit 1 (GTF2A1, UniProt P52655). TFIIA is a component of the transcription machinery of RNA polymerase II and plays an important role in transcriptional activation. TFIIA in a complex with TBP mediates transcriptional activity.
Transcription initiation factor IIA subunit 2 (GTF2A2, UniProt P52657). TFIIA is a component of the transcription machinery of RNA polymerase II and plays an important role in transcriptional activation. TFIIA in a complex with TBP mediates transcriptional activity.